5-nitro-2-furaldehyde
Rattus norvegicus, Comparative Toxicogenomics Database, MeSH C052590

Effects on cell and tissue processes:
- 5-nitro-2-furaldehyde results in increased positive regulation of DNA catabolic process, in Kidney (PMID 25772432)
